Reaction: NADH + L-2-aminoadipate + 2 H(+) = (S)-2-amino-6-oxohexanoate + NAD(+) + H2O
Mass and charge balanced.
Compounds:
- NADH (MNXM10; chebi:57945), C21H27N7O14P2, charge -2, SMILES NC(=O)C1=CN([C@@H]2O[C@H](COP(=O)([O-])OP(=O)([O-])OC[C@H]3O[C@@H](N4C=NC5=C4N=CN=C5N)[C@H](O)[C@@H]3O)[C@@H](O)[C@H]2O)C=CC1
- L-2-aminoadipate (MNXM1368894; chebi:58672), C6H10NO4, charge -1, SMILES [NH3+][C@@H](CCCC(=O)[O-])C(=O)[O-]
- H(+) (MNXM1; mnx:PROTON), H, charge 1, SMILES [H+]
- (S)-2-amino-6-oxohexanoate (MNXM1364547; chebi:58321), C6H11NO3, charge 0, SMILES [NH3+][C@@H](CCCC=O)C(=O)[O-]
- NAD(+) (MNXM8; chebi:57540), C21H26N7O14P2, charge -1, SMILES NC(=O)C1=CC=C[N+]([C@@H]2O[C@H](COP(=O)([O-])OP(=O)([O-])OC[C@H]3O[C@@H](N4C=NC5=C4N=CN=C5N)[C@H](O)[C@@H]3O)[C@@H](O)[C@H]2O)=C1
- H2O (WATER; mnx:WATER), H2O, charge 0, SMILES [H]O[H]

The same reaction in each source database:
- BiGG: 2 H+ + Nicotinamide adenine dinucleotide - reduced + L 2 Aminoadipate C6H10NO4 = H2O H2O + Nicotinamide adenine dinucleotide + L 2 Aminoadipate 6 semialdehyde C6H11NO3
- KEGG: L-2-Aminoadipate 6-semialdehyde + NAD+ + H2O <=> L-2-Aminoadipate + NADH + H+
- MetaCyc: (S)-2-amino-6-oxohexanoate + H2O + NAD+ => 2 H+ + L-2-aminoadipate + NADH
- Rhea: (S)-2-amino-6-oxohexanoate + NAD(+) + H2O = L-2-aminoadipate + NADH + 2 H(+)
- SABIO-RK: NAD+ + H2O + L-2-Aminoadipate 6-semialdehyde = NADH + H+ + L-2-Aminoadipate
- ModelSEED: H2O + NAD + 2-Aminoadipate 6-semialdehyde = NADH + 2 H+ + L-2-Aminoadipate
- ModelSEED: H2O + NAD + Allysine = NADH + 2 H+ + L-2-Aminoadipate
- VMH: Water + Nicotinamide adenine dinucleotide + L-allysine => 2 h + L-2-aminoadipate(1-) + Nicotinamide adenine dinucleotide - reduced

Names: L-aminoadipate-semialdehyde dehydrogenase (NADH); L-aminoadipate-semialdehyde dehydrogenase (NADH), mitochondrial; L-2-aminoadipate-6-semialdehyde:NAD+ 6-oxidoreductase; L-2-Aminoadipate-6-semialdehyde:NAD+ 6-oxidoreductase; R03102; L-aminoadipate-semialdehyde dehydrogenase
EC numbers: 1.2.1.31 (L-aminoadipate-semialdehyde dehydrogenase)
Source identifiers: BiGG AASAD3, BiGG AASAD3m, KEGG R03102, MetaCyc ALLYSINE-DEHYDROG-RXN, Rhea 12308, SABIO-RK 6517, ModelSEED rxn02226, ModelSEED rxn39376, VMH AASAD3m, VMH r0594
MetaNetX MNXR151528
